Plk2 (MGI:MGI:1099790)
Organism: Mus musculus
Type: Gene Ontology causal activity model

Annotated activities:
- Plk2 acts causally upstream of or within mitotic cell cycle [mutant phenotype: PMID 12972611]
- Plk2 acts causally upstream of or within negative regulation of apoptotic process [mutant phenotype: PMID 12897130]
Other statements:
- Plk2 (located in chromatin) [direct assay: PMID 22854038]